N(7)-methylguanine-tRNA biosynthesis in Shewanella amazonensis (strain ATCC BAA-1098 / SB2B)

Class: tRNA modification

Member: tRNA (guanine-N(7)-)-methyltransferase, gene trmB (Sama_2489), UniProt A1S8I6, EC 2.1.1.33
  guanosine(46) in tRNA + S-adenosyl-L-methionine = N(7)-methylguanosine(46) in tRNA + S-adenosyl-L-homocysteine [RHEA:42708]
  Evidence for the pathway: by sequence model
